Regulon: YwfK regulon
Organism: Bacillus subtilis 168
Source: DBTBS 4.1
Positions: relative to the transcription start
None
Factor type: LysR family

Activated targets (2):
Operon yvgRQ
  - yvgR: SigA promoter, site ATCATTAGGATTCTTAATAGTTATCA at -75:-50, Guillouard I, et al. (2002): PE FT
  - yvgQ

Repressed targets (1):
- ywfK: SigA promoter, site CTAATCATAACCATATATTTCATTAATGAC at +4:+33, Guillouard I, et al. (2002): PE FT
